Daunorubicin and cytarabine
KEGG drug D11390
Also called: Vyxeos (TN)

[Properties]
* Component: (Daunorubicin | Daunorubicin hydrochloride), Cytarabine

[Efficacy]
* Antineoplastic

[Diseases]
* Acute myeloid leukemia

[Classification]
* Anatomical Therapeutic Chemical (ATC) classification > L ANTINEOPLASTIC AND IMMUNOMODULATING AGENTS > L01 ANTINEOPLASTIC AGENTS > L01X OTHER ANTINEOPLASTIC AGENTS > L01XY Combinations of antineoplastic agents > L01XY01 Cytarabine and daunorubicin
* USP drug classification > Antineoplastics > Antineoplastics, Other > Antineoplastics, Miscellaneous > Daunorubicin/ Cytarabine
* Therapeutic category of drugs in Japan > 4  Agents affecting cellular function > 42  Antineoplastics > 429  Miscellaneous > 4291  Other Antitumors
* New drug approvals in Europe [br08329.html] > European public assessment reports (EPAR) authorised medicine
* New drug approvals in Japan [br08318.html] > Drugs with new active ingredients

[Comment]
* Therapeutic category: 4291
* ATC code: L01XY01
* Product: D11390<JP/US>

[Cross-references]
* PubChem: 384585368
